# Phosphate-specific outer membrane porin OprP precursor porin P (oprP, PA3279)

Organism: Pseudomonas aeruginosa PAO1
Location: Outer Membrane
General function: transport